Beta catenin degradation signaling (Drosophila) ( Drosophila Wingless/Wnt signaling pathway Diagram )

Organism: Drosophila melanogaster
Source: INOH (Pathway Commons 12) MI0018717; GO: SCF-dependent proteasomal ubiquitin-dependent protein catabolic process (GO:0031146)

References, PMID: 15473860

Steps in order:

Step 1: Binding
Inputs: D-Axin (Axn) + Armadillo + Shaggy/zw3 (sgg) + D-APC
Outputs: D-Axin:D-APC:Armadillo:Shaggy
Location: cytosol
Where:
  D-Axin:D-APC:Armadillo:Shaggy = complex of D-Axin (Axn), Shaggy/zw3 (sgg), D-APC, Armadillo
References, PMID: 10073940
Next: step 2

Step 2: Phosphorylation
Inputs: Armadillo
Outputs: Armadillo_p {phosphorylated}
Location: cytosol
Catalysed by: Shaggy/zw3 (sgg)
References, PMID: 8666229
Next: step 3

Step 3: Ubiquitination reaction
Inputs: Armadillo_p {phosphorylated}
Outputs: Armadillo_p_Ub {ubiquitinated, phosphorylated}
Location: cytosol
Catalysed by: SCF ubiquitin ligase complex {form 5}
Where:
  SCF ubiquitin ligase complex {form 5} = complex of Rbx1 (IMR_0000971), Cul1, Slimb (slmb), SkpA
  Cul1: any of CUL1
References, PMID: 12850443
Next: step 4

Step 4: Proteasome degradation
Inputs: Armadillo_p_Ub {ubiquitinated, phosphorylated}
Location: cytosol
Catalysed by: 26S proteasome
References, PMID: 15473860

Genes (6): Apc, Axn, SkpA, arm, sgg, slmb
Homo sapiens genes: CUL1, IMR_0000971